MNXR154627: Demethylation of AM9 to AM4N9 in hepatocytes

Reaction: S-adenosyl-L-homocysteine + H(+) + cyclosporin A metabolite M1 = S-adenosyl-L-methionine + AM4N9 (cyclosporine)
Mass and charge balanced.
Compounds:
- S-adenosyl-L-homocysteine (MNXM1102167; chebi:57856), C14H20N6O5S, charge 0, SMILES NC1=NC=NC2=C1N=CN2[C@@H]1O[C@H](CSCC[C@H]([NH3+])C(=O)[O-])[C@@H](O)[C@H]1O
- H(+) (MNXM1; mnx:PROTON), H, charge 1, SMILES [H+]
- cyclosporin A metabolite M1 (MNXM744616; chebi:140152), C62H111N11O13, charge 0, SMILES C/C=C/C[C@@H](C)[C@@H](O)[C@H]1C(=O)N[C@@H](CC)C(=O)N(C)CC(=O)N(C)[C@@H](CC(C)C)C(=O)N[C@@H](C(C)C)C(=O)N(C)[C@@H](CC(C)C)C(=O)N[C@@H](C)C(=O)N[C@H](C)C(=O)N(C)[C@@H](CC(C)(C)O)C(=O)N(C)[C@@H](CC(C)C)C(=O)N(C)[C@@H](C(C)C)C(=O)N1C
- S-adenosyl-L-methionine (MNXM1363767; chebi:59789), C15H23N6O5S, charge 1, SMILES C[S+](CC[C@H]([NH3+])C(=O)[O-])C[C@H]1O[C@@H](N2C=NC3=C2N=CN=C3N)[C@H](O)[C@@H]1O
- AM4N9 (cyclosporine) (MNXM744614; biggM:am4n9cs), C61H109N11O13, charge 0, SMILES C/C=C/CC(C)C(O)C1C(=O)NC(CC)C(=O)N(C)CC(=O)NC(CC(C)C)C(=O)NC(C(C)C)C(=O)N(C)C(CC(C)C)C(=O)NC(C)C(=O)NC(C)C(=O)N(C)C(CC(C)CO)C(=O)N(C)C(CC(C)C)C(=O)N(C)C(C(C)C)C(=O)N1C

The same reaction in each source database:
- BiGG AM4N9CShc (Demethylation of AM9 to AM4N9 in hepatocytes): S-Adenosyl-L-methionine + AM4N9 (cyclosporine) = S-Adenosyl-L-homocysteine + H+ + AM9 (cyclosporine)
